rhto: Other types of O-glycan biosynthesis
Organism: Rhodotorula toruloides
2 reactions and 7 genes.

reaction | equation | compartment | EC | gene rule | PMID
alpha 1,2-mannosyltransferase | beta-D-mannosyldiacetylchitobiosyldiphosphodolichol + GDP-alpha-D-mannose => alpha-D-mannosyl-beta-D-mannosyldiacetylchitobiosyldiphosphodolichol + GDP + H+ | Golgi | 2.4.1.- | RHTO_03188 or RHTO_03276 or RHTO_03439 or RHTO_03938 | -
dolichyl-phosphate-mannose--protein mannosyltransferase | dolichyl D-mannosyl phosphate => dolichyl phosphate + H+ + mannan | endoplasmic reticulum | 2.4.1.109 | RHTO_02130 or RHTO_02306 or RHTO_07144 | -

Genes: RHTO_03188, RHTO_03276, RHTO_03439, RHTO_03938, RHTO_02130, RHTO_02306, RHTO_07144